Folate biosynthesis pathway and mutations identified in TMP-SMX-adapted Nocardia strains
Pathogenic Nocardia cyriacigeorgica and Nocardia nova Evolve To Resist Trimethoprim-Sulfamethoxazole by both Expected and Unexpected Pathways. H. Mehta, et al. Antimicrob Agents Chemother. 2018 Jul;62(7):e00364-18. PMC6021631, F1

Folate biosynthesis pathway and mutations identified in TMP-SMX-adapted Nocardia strains. The first step in the pathway involves the conversion of GTP by GTP cyclohydrolase I (FolE) to 7,8-dihydroneopterin triphosphate, which is converted to 6-hydroxymethyl-7,8-dihydropterin pyrophosphate (DHPPP) by a series of reactions. Dihydropteroate synthase (DHPS or FolP), which is targeted by SMX, catalyzes the reaction of para-aminobenzoic acid with DHPPP to produce dihydropteroate. Dihydropteroate is converted to dihydrofolate (DHF), which is then reduced to tetrahydrofolate (THF) by dihydrofolate reductase (DHFR or FolA). TMP competes with DHF for DHFR binding. THF becomes methylenated and is used for 1-carbon metabolism. Thymidylate synthase (ThyA) can regenerate DHF from N5,N10-methylene tetrahydrofolate during deoxy-dTMP synthesis. Enzymes in this pathway encoded by genes mutated during TMP-SMX adaptation are identified by a red star. Surprisingly, mutations within a FolP homolog (FolP2), previously characterized and annotated as being “nonfunctional,” are sufficient to confer TMP-SMX resistance.

Possible Homo sapiens genes, matched automatically to the figure's text: DHFR, DHPS, EMP1
